siroheme biosynthesis

Organism: Saccharomyces cerevisiae S288C
Source: YeastCyc 27.5

Reactions in order:
1. S-adenosyl-L-methionine + uroporphyrinogen-III => H+ + S-adenosyl-L-homocysteine + precorrin-1 (EC 2.1.1.107; UROPORIIIMETHYLTRANSA-RXN)
   enzyme: uroporphyrinogen-III C-methyltransferase, encoded by MET1 (YKR069W); evidence: experimental, PMID 9003798
2. S-adenosyl-L-methionine + precorrin-1 => S-adenosyl-L-homocysteine + precorrin-2 (EC 2.1.1.107; RXN-8675)
   enzyme: precorrin-1 C-methyltransferase, encoded by MET1 (YKR069W); evidence: experimental, PMID 9003798
3. precorrin-2 + NAD+ => 2 H+ + sirohydrochlorin + NADH (EC 1.3.1.76; DIMETHUROPORDEHYDROG-RXN)
   enzyme: precorrin-2 dehydrogenase, encoded by MET8 (YBR213W); evidence: experimental, PMID 10051442
4. sirohydrochlorin + Fe2+ => siroheme + 2 H+ (EC 4.99.1.4; SIROHEME-FERROCHELAT-RXN)
   enzyme: sirohydrochlorin ferrochelatase, encoded by MET8 (YBR213W); evidence: experimental, PMID 10051442

Genes (2): MET1, MET8

Identifier: PWY-5194
Pathway class: Porphyrin Compound Biosynthesis
Evidence: experimental
References: PMID 10051442

Summary:
Sulfite and nitrite reductases catalyze the six-electron reduction of sulphite to sulfide and nitrite to ammonia, respectively, which are key enzymatic steps in the assimilation of sulfur and nitrogen into all life forms [PMID 8994874]. Siroheme, a modified cyclic tetrapyrrole, similar in structure to heme, chlorophyll and cobalamin, is used as a prosthetic group by sulfite and nitrite reductases [PMID 4583265]. Similar to many cyclic tetrapyrroles, siroheme coordinates with a metal in its central cavity. While siroheme and heme coordinate an iron atom, chlorophyll and cobalamin coordinate maganesium and cobalt, respectively.

Assimilatory sulfite reductases are found in bacteria, plants and fungi, but not in animals, while dissimilatory sulfite reductases are found in diverse sulfate-reducing eubacteria and some species of thermophilic archaebacteria [PMID 8994874]. Assimilatory nitrite reductases are also found in bacteria, plants, and fungi [PMID 8994874], but not in the yeast Saccharomyces cerevisiae. Thus, in S. cerevisiae siroheme is used exclusively in sulfite reductase.

The biologically important modified tetrapyrroles, such as siroheme, heme, chlorophyll and cobalamin share a common biosynthetic pathway up to the synthesis of the first macrocyclic intermediate uroporphyrinogen-III [PMID 2077690]. Siroheme is biosynthesized from uroporphyringoen-III in four enzymatic steps: two transmethylations, a dehydrogenation, and a ferrochelation [PMID 10051442]. In S. cerevisiae the two transmethylations are catalyzed by Met1p, a uroporphyrin III methyltransferase that requires S-adenosyl-L-methionine (AdoMet) as a methyl donor, and the dehydrogenation and ferrochelation reactions are catalyzed by the bifunctional enzyme Met8p [PMID 10051442, 9003798, 11980703]. In Escherichia coli K12 a single trifunctional enzyme, siroheme synthase (CysG), catalyzes all four siroheme biosynthetic reactions [PMID 7945210].
